riccardin D
Homo sapiens, Comparative Toxicogenomics Database, MeSH C547185

Riccardin D results in decreased expression of mRNA:
- AIFM1, APEX2, ATP23, BRCA1, CCNA2, CCNB1, CCNE1, CDC25A, CDC25B, CDC25C, CDK2, CHEK1, DDB2, ERCC1, ERCC2, ERCC3, EXO1, FANCG, FEN1, GTSE1, H2AX, LIG1, MAPK12, MRE11, MSH2, MSH6, NTHL1, NUDT1, OGG1, PCNA, PRKDC, RAD21, RAD51, RAD51C, RAD54L, RPA1, RPA2, RPA3, SMC1A, SUMO1, TREX2, UNG, XRCC3, XRCC4, XRCC5, XRCC6 (PMID 24069304)

Riccardin D results in increased expression of mRNA:
- ANKRD17, ATM, ATRX, CCNO, CDK7, DDIT3, DDIT4, ERCC4, ERCC5, GADD45A, GTF2H1, HUS1, LIG4, MAP3K20, MBD4, MLH1, MLH3, N4BP2, NBN, PMS1, PMS2, PPP1R15A, RAD17, RAD50 (PMID 24069304)

Riccardin D results in decreased expression of protein:
- CCNA2, CCNB1, CCNE1, CDC25B, CDC25C, CDK2 (PMID 24069304)

Riccardin D results in increased phosphorylation of protein:
- ATR, CHEK1, H2AX (PMID 24069304)

Riccardin D affects the phosphorylation of protein:
- ATM, CHEK2 (PMID 24069304)

Riccardin D results in increased cleavage of protein:
- PARP1 (PMID 24069304)

Interactions in context:
- riccardin D results in decreased expression of and results in decreased activity of BLM protein (PMID 24069304)
- riccardin D affects the phosphorylation of and affects the activity of BRCA1 protein (PMID 24069304)
- Caffeine inhibits the reaction [riccardin D results in increased phosphorylation of H2AX protein] (PMID 24069304)
- riccardin D results in decreased expression of and results in decreased activity of XRCC5 protein (PMID 24069304)
